Roles of metabolic profiles and intracellular signaling pathways of tumor microenvironment cells in angiogenesis of solid tumors
The roles of metabolic profiles and intracellular signaling pathways of tumor microenvironment cells in angiogenesis of solid tumors. Hamidreza Zalpoor, et al. Cell Commun Signal. 2022;20:186. PMC9684800, F4

Illustration of EC signaling due to TME angiogenic activity and hypoxia-induced VEGF production in tumor cells: Hypoxia prevents HIF-1α from degradation in the proteasome and HIF-1α in the nucleus links with HIF-1β and CBP/P300 and upregulates VEGF gene transcription. Briefly, the most important pathways in EC lead to cell proliferation, survival, and migration that results in angiogenesis under the effect of soluble mediators secreted by TME cells. Proliferation: Ras/Raf/ERK related to VEGF/VEGFR2 signaling, and PI3K/AKT/MAPK related to EphB4/ephrinB2 forward signaling. Survival: TSAd/Akt/mTOR in VEGF/VEGFR2 signaling events, and AKT/PDK-1/Akt/mTOR in ANG-2/Tie-2 signaling events. Migration: NCK/ FYN/p38MAPK results from VEGF/VEGFR2 interaction, PI3K/AKT/FAK results from EphB4/ephrinB2 forward signaling, and PAK/FAK results from EphB4/ephrinB2 reverse signaling pathway

Text mining of the figure suggests these Homo sapiens genes: MTOR, PDK1, IRAK1, ID1, CTNNB1, BMP10, SMAD5, SMAD1, APC, SRC, PAK2, EPHB4
Text mining of the figure suggests these Mus musculus genes: Mtor, Pdk1, Irak1, Hif1a, Id1, Ctnnb1, Bmp10, Smad5, Smad1, Apc, Src, Fyn, Pak2, Ephb4, ras
